cholix toxin, Vibrio cholerae
Homo sapiens, Comparative Toxicogenomics Database, MeSH C529269

Cholix toxin, Vibrio cholerae results in increased phosphorylation of protein:
- AKT1, MAPK1, MAPK13, MAPK14, MAPK3, MAPK8 (PMID 28087840)

Interactions in context:
- Acetylcysteine inhibits the reaction [cholix toxin, Vibrio cholerae results in increased phosphorylation of AKT1 protein] (PMID 28087840)
- pyrazolanthrone inhibits the reaction [cholix toxin, Vibrio cholerae results in increased phosphorylation of AKT1 protein] (PMID 28087840)
- TNF protein promotes the reaction [cholix toxin, Vibrio cholerae results in increased phosphorylation of AKT1 protein] (PMID 28087840)
- [cholix toxin, Vibrio cholerae co-treated with TNF protein] results in increased activity of CASP3 protein (PMID 28087840)
- Acetylcysteine inhibits the reaction [[cholix toxin, Vibrio cholerae co-treated with TNF protein] results in increased activity of CASP7 protein] (PMID 28087840)
- [cholix toxin, Vibrio cholerae co-treated with TNF protein] results in increased activity of CASP7 protein (PMID 28087840)
- Acetylcysteine inhibits the reaction [[cholix toxin, Vibrio cholerae co-treated with TNF protein] results in increased activity of CASP8 protein] (PMID 28087840)
- [cholix toxin, Vibrio cholerae co-treated with TNF protein] results in increased activity of CASP8 protein (PMID 28087840)
- Go 6976 inhibits the reaction [[cholix toxin, Vibrio cholerae co-treated with TNF protein] results in increased phosphorylation of MAPK1 protein] (PMID 28087840)
- U 0126 inhibits the reaction [cholix toxin, Vibrio cholerae results in increased phosphorylation of MAPK1 protein] (PMID 28087840)
- Acetylcysteine inhibits the reaction [cholix toxin, Vibrio cholerae results in increased phosphorylation of MAPK13 protein] (PMID 28087840)
- U 0126 inhibits the reaction [cholix toxin, Vibrio cholerae results in increased phosphorylation of MAPK13 protein] (PMID 28087840)
- Acetylcysteine inhibits the reaction [cholix toxin, Vibrio cholerae results in increased phosphorylation of MAPK14 protein] (PMID 28087840)
- U 0126 inhibits the reaction [cholix toxin, Vibrio cholerae results in increased phosphorylation of MAPK14 protein] (PMID 28087840)
- Go 6976 inhibits the reaction [[cholix toxin, Vibrio cholerae co-treated with TNF protein] results in increased phosphorylation of MAPK3 protein] (PMID 28087840)
- U 0126 inhibits the reaction [cholix toxin, Vibrio cholerae results in increased phosphorylation of MAPK3 protein] (PMID 28087840)
- Acetylcysteine inhibits the reaction [cholix toxin, Vibrio cholerae results in increased phosphorylation of MAPK8 protein] (PMID 28087840)
- Go 6976 inhibits the reaction [[cholix toxin, Vibrio cholerae co-treated with TNF protein] results in increased phosphorylation of MAPK8 protein] (PMID 28087840)
- U 0126 inhibits the reaction [cholix toxin, Vibrio cholerae results in increased phosphorylation of MAPK8 protein] (PMID 28087840)
- Acetylcysteine inhibits the reaction [[cholix toxin, Vibrio cholerae co-treated with TNF protein] results in increased cleavage of PARP1 protein] (PMID 28087840)
- [cholix toxin, Vibrio cholerae co-treated with TNF protein] results in increased cleavage of PARP1 protein (PMID 28087840)
- Go 6976 inhibits the reaction [[cholix toxin, Vibrio cholerae co-treated with TNF protein] results in increased cleavage of PARP1 protein] (PMID 28087840)
- pyrazolanthrone inhibits the reaction [[cholix toxin, Vibrio cholerae co-treated with TNF protein] results in increased cleavage of PARP1 protein] (PMID 28087840)
- Tetradecanoylphorbol Acetate inhibits the reaction [[cholix toxin, Vibrio cholerae co-treated with TNF protein] results in increased cleavage of PARP1 protein] (PMID 28087840)
- Tetradecanoylphorbol Acetate promotes the reaction [cholix toxin, Vibrio cholerae results in increased cleavage of PARP1 protein] (PMID 28087840)
- U 0126 inhibits the reaction [[cholix toxin, Vibrio cholerae co-treated with TNF protein] results in increased cleavage of PARP1 protein] (PMID 28087840)
- [cholix toxin, Vibrio cholerae co-treated with TNF protein] results in increased abundance of Reactive Oxygen Species (PMID 28087840)

Effects on cell and tissue processes:
- [cholix toxin, Vibrio cholerae co-treated with TNF protein] results in increased positive regulation of apoptotic process, in Hep G2 Cells (PMID 28087840)
